# vomifoliol dehydrogenase
EC 1.1.1.221
Class: Oxidoreductases > Acting on the CH-OH group of donors > With NAD+ or NADP+ as acceptor
Systematic name: (6S,9R)-6-hydroxy-3-oxo-alpha-ionol:NAD+ oxidoreductase
Also called: vomifoliol 4'-dehydrogenase; vomifoliol:NAD+ 4'-oxidoreductase

Reaction:
(6S,9R)-6-hydroxy-3-oxo-alpha-ionol + NAD+ = (6S)-6-hydroxy-3-oxo-alpha-ionone + NADH + H+

Reactions in KEGG:
(6S,9R)-Vomifoliol + NAD+ <=> Dehydrovomifoliol + NADH + H+ (R04412)

Substrates:
(6S,9R)-6-hydroxy-3-oxo-alpha-ionol; NAD+

Products:
(6S)-6-hydroxy-3-oxo-alpha-ionone; NADH; H+

Comment:
Oxidizes vomifoliol to dehydrovomifoliol; involved in the metabolism of abscisic acid in Corynebacterium sp.

History:
EC 1.1.1.221 created 1989

References:
Hasegawa et al. Metabolism of abscisic-acid bacterial conversion to dehydrovomifoliol and vomifoliol dehydrogenase-activity. Phytochemistry 23:2769-2771 (1984)
